PARP-1 Modulation of mTOR Signaling in Response to a DNA Alkylating Agent
PARP-1 Modulation of mTOR Signaling in Response to a DNA Alkylating Agent. Chantal Éthier, et al. PLoS One. 2012;7(10):e47978. PMC3480502, F10

Following MNNG exposure, reactive oxygen species (ROS) are produced and DNA double-strand breaks (DSB) are formed. PAR transiently accumulates and its metabolism results in a decrease in ATP and NAD+ levels, while cellular AMP increases concomitantly. The high AMP levels activate AMPK by LKB1. AMPK activation causes inactivation of the mTORC1 pathway through phosphorylation of Raptor and inhibition of S6 phosphorylation. S6 phosphorylation may also be affected by the reduced ERK1/2 phosphorylation observed following PAR synthesis. Even though mTORC1 inhibition is the first step towards the establishment of an autophagic state, autophagy is not activated. Rictor phosphorylation is affected by PAR synthesis and Akt phosphorylation at Ser473 is impaired. Finally, in HEK293 cells, PARP-1 activation by MNNG exposure results in necrotic cell death. The PARP inhibitor AG14361 and the antioxidant N-acetyl-L-cysteine (NAC) inhibit PAR synthesis and prevent cell death.
